Peptidoglycan biosynthesis in Wolbachia pipientis subsp. Culex pipiens (strain wPip)

Class: Cell wall biogenesis

Member: D-alanine--D-alanine ligase, gene ddl (WP0403), UniProt B3CPK8, EC 6.3.2.4
  2 D-alanine + ATP = D-alanyl-D-alanine + ADP + phosphate + H(+) [RHEA:11224]
  Cofactors: Mg(2+), Mn(2+)
  Location: Cytoplasm
  Evidence for the pathway: by sequence model
Member: UDP-N-acetylglucosamine 1-carboxyvinyltransferase, gene murA (WP0760), UniProt B3CLV0, EC 2.5.1.7
  phosphoenolpyruvate + UDP-N-acetyl-alpha-D-glucosamine = UDP-N-acetyl-3-O-(1-carboxyvinyl)-alpha-D-glucosamine + phosphate [RHEA:18681]
  Location: Cytoplasm
  Function: Cell wall formation. Adds enolpyruvyl to UDP-N-acetylglucosamine.
  Evidence for the pathway: by sequence model
Member: UDP-N-acetylenolpyruvoylglucosamine reductase, gene murB (WP0473), UniProt B3CPS8, EC 1.3.1.98
  UDP-N-acetyl-alpha-D-muramate + NADP(+) = UDP-N-acetyl-3-O-(1-carboxyvinyl)-alpha-D-glucosamine + NADPH + H(+) [RHEA:12248]
  Cofactors: FAD
  Location: Cytoplasm
  Function: Cell wall formation.
  Evidence for the pathway: by sequence model
Member: UDP-N-acetylglucosamine--N-acetylmuramyl-(pentapeptide) pyrophosphoryl-undecaprenol N-acetylglucosamine transferase, gene murG (WP0898), UniProt B3CM87, EC 2.4.1.227
  di-trans,octa-cis-undecaprenyl diphospho-N-acetyl-alpha-D-muramoyl-L-alanyl-D-glutamyl-meso-2,6-diaminopimeloyl-D-alanyl-D-alanine + UDP-N-acetyl-alpha-D-glucosamine = di-trans,octa-cis-undecaprenyl diphospho-[N-acetyl-alpha-D-glucosaminyl-(1->4)]-N-acetyl-alpha-D-muramoyl-L-alanyl-D-glutamyl-meso-2,6-diaminopimeloyl-D-alanyl-D-alanine + UDP + H(+) [RHEA:31227]
  Location: Cell membrane; Peripheral membrane protein; Cytoplasmic side
  Evidence for the pathway: by sequence model
